Functional roles, each with the reactions it catalyses.

Adenylylsulfate kinase (EC 2.7.1.25)
  ATP + APS <=> ADP + 3-phosphoadenylylsulfate + H+ (rxn00361)

The SEED subsystem above is O-Methyl Phosphoramidate Capsule Modification in Campylobacter.
Class: Cell Wall and Capsule > Capsular and extracellular polysacchrides